Curated chemical-gene interactions, Comparative Toxicogenomics Database
Organism: Mus musculus

Interactions in context:
- the compound inhibits the reaction [Doxorubicin results in decreased expression of ATP6 mRNA] (PMID 34296331)
- the compound inhibits the reaction [Doxorubicin results in increased expression of BAX protein] (PMID 34296331)
- the compound inhibits the reaction [Doxorubicin results in decreased expression of BCL2 protein] (PMID 34296331)
- the compound inhibits the reaction [Doxorubicin results in decreased expression of BECN1 protein] (PMID 34296331)
- the compound inhibits the reaction [Doxorubicin results in increased expression of CASP3 protein modified form] (PMID 34296331)
- the compound promotes the reaction [Tetradecanoylphorbol Acetate results in decreased expression of CDK1 mRNA] (PMID 32135139)
- the compound analog inhibits the reaction [Tetradecanoylphorbol Acetate results in increased expression of CXCL1 mRNA] (PMID 26513295)
- the compound inhibits the reaction [Tetradecanoylphorbol Acetate results in increased expression of CXCL1 mRNA] (PMID 26513295)
- the compound analog inhibits the reaction [Tetradecanoylphorbol Acetate results in increased expression of CXCL2 mRNA] (PMID 26513295)
- the compound inhibits the reaction [Tetradecanoylphorbol Acetate results in increased expression of CXCL2 mRNA] (PMID 26513295)
- the compound inhibits the reaction [Doxorubicin results in increased expression of CYBB mRNA] (PMID 34296331)
- the compound inhibits the reaction [Doxorubicin results in increased expression of CYBB protein] (PMID 34296331)
- the compound inhibits the reaction [Tetradecanoylphorbol Acetate results in decreased expression of CYP27B1 mRNA] (PMID 32135139)
- the compound inhibits the reaction [Tetradecanoylphorbol Acetate results in increased expression of DKK2 mRNA] (PMID 32135139)
- the compound inhibits the reaction [Tetradecanoylphorbol Acetate results in decreased expression of DOCK8 mRNA] (PMID 32135139)
- the compound inhibits the reaction [Tetradecanoylphorbol Acetate results in decreased methylation of DUSP22 gene] (PMID 32135139)
- the compound inhibits the reaction [Tetradecanoylphorbol Acetate results in increased expression of GDF11 mRNA] (PMID 32135139)
- the compound analog inhibits the reaction [Tetradecanoylphorbol Acetate results in increased phosphorylation of IGF1R protein] (PMID 26513295)
- the compound analog inhibits the reaction [Tetradecanoylphorbol Acetate results in increased expression of IL17A mRNA] (PMID 26513295)
- the compound inhibits the reaction [Tetradecanoylphorbol Acetate results in increased expression of IL17A mRNA] (PMID 26513295)
- the compound analog inhibits the reaction [Tetradecanoylphorbol Acetate results in increased expression of IL22 mRNA] (PMID 26513295)
- the compound inhibits the reaction [Tetradecanoylphorbol Acetate results in increased expression of IL22 mRNA] (PMID 26513295)
- the compound analog inhibits the reaction [Tetradecanoylphorbol Acetate results in decreased expression of JUN protein] (PMID 26513295)
- the compound analog inhibits the reaction [Tetradecanoylphorbol Acetate results in increased phosphorylation of JUN protein] (PMID 26513295)
- the compound inhibits the reaction [Tetradecanoylphorbol Acetate results in increased phosphorylation of JUN protein] (PMID 26513295)
- the compound inhibits the reaction [Doxorubicin results in decreased expression of LAMP2 protein] (PMID 34296331)
- the compound inhibits the reaction [Tetradecanoylphorbol Acetate results in decreased methylation of MADD gene] (PMID 32135139)
- the compound inhibits the reaction [Tetradecanoylphorbol Acetate results in increased expression of MRC1 mRNA] (PMID 32135139)
- the compound inhibits the reaction [Doxorubicin results in increased phosphorylation of MTOR protein] (PMID 34296331)
- the compound inhibits the reaction [Tetradecanoylphorbol Acetate results in increased expression of NOS2 mRNA] (PMID 32135139)
- the compound inhibits the reaction [Doxorubicin results in increased expression of NOX4 mRNA] (PMID 34296331)
- the compound inhibits the reaction [Tetradecanoylphorbol Acetate results in increased methylation of NSG2 gene] (PMID 32135139)
- the compound inhibits the reaction [Tetradecanoylphorbol Acetate results in decreased expression of PDCD4 protein] (PMID 26513295)
- the compound inhibits the reaction [Doxorubicin results in decreased expression of PDK4 mRNA] (PMID 34296331)
- PRKAA2 gene mutant form results in decreased susceptibility to the compound (PMID 34296331)
- the compound inhibits the reaction [Tetradecanoylphorbol Acetate results in increased expression of PRL2C2 mRNA] (PMID 32135139)
- the compound analog inhibits the reaction [Tetradecanoylphorbol Acetate results in increased expression of PTGS2 mRNA] (PMID 26513295)
- the compound analog inhibits the reaction [Tetradecanoylphorbol Acetate results in increased expression of PTGS2 protein] (PMID 26513295)
- the compound inhibits the reaction [Tetradecanoylphorbol Acetate results in increased expression of PTGS2 mRNA] (PMID 26513295)
- the compound inhibits the reaction [Tetradecanoylphorbol Acetate results in increased expression of PTGS2 protein] (PMID 26513295)
- the compound inhibits the reaction [Tetradecanoylphorbol Acetate results in decreased methylation of RASSF2 gene] (PMID 32135139)
- the compound inhibits the reaction [Doxorubicin results in decreased expression of SLC2A1 mRNA] (PMID 34296331)
- the compound inhibits the reaction [Doxorubicin results in decreased expression of SLC2A4 mRNA] (PMID 34296331)
- the compound inhibits the reaction [Tetradecanoylphorbol Acetate results in increased methylation of SMAD3 gene] (PMID 32135139)
- the compound inhibits the reaction [Tetradecanoylphorbol Acetate results in increased expression of SPRR2H mRNA] (PMID 32135139)
- the compound inhibits the reaction [Doxorubicin results in increased expression of SQSTM1 protein] (PMID 34296331)
- the compound analog inhibits the reaction [Tetradecanoylphorbol Acetate results in increased phosphorylation of SRC protein] (PMID 26513295)
- the compound inhibits the reaction [Tetradecanoylphorbol Acetate results in increased phosphorylation of SRC protein] (PMID 26513295)
- the compound analog inhibits the reaction [Tetradecanoylphorbol Acetate results in increased phosphorylation of STAT3 protein] (PMID 26513295)
- the compound inhibits the reaction [Tetradecanoylphorbol Acetate results in increased phosphorylation of STAT3 protein] (PMID 26513295)
- the compound analog inhibits the reaction [Tetradecanoylphorbol Acetate results in decreased phosphorylation of STK11 protein] (PMID 26513295)
- the compound inhibits the reaction [Tetradecanoylphorbol Acetate results in decreased phosphorylation of STK11 protein] (PMID 26513295)
- the compound inhibits the reaction [Tetradecanoylphorbol Acetate results in increased methylation of TASP1 gene] (PMID 32135139)
- the compound inhibits the reaction [Doxorubicin results in increased phosphorylation of ULK1 protein] (PMID 34296331)
- the compound inhibits the reaction [Tetradecanoylphorbol Acetate results in increased methylation of URI1 gene] (PMID 32135139)
- the compound analog inhibits the reaction [Tetradecanoylphorbol Acetate results in increased expression of VEGFA mRNA] (PMID 26513295)
- the compound inhibits the reaction [Tetradecanoylphorbol Acetate results in increased expression of VEGFA mRNA] (PMID 26513295)

Effects on cell and tissue processes:
- the compound inhibits the reaction [Doxorubicin results in decreased aerobic respiration], in Heart Ventricles, Myocytes, Cardiac (PMID 34296331)
- the compound inhibits the reaction [[Doxorubicin results in increased negative regulation of protein serine/threonine kinase activity] which results in decreased AMP-activated protein kinase activity], in Heart Ventricles (PMID 34296331)
- the compound inhibits the reaction [Doxorubicin results in increased autophagosome-lysosome fusion], in Myocytes, Cardiac, Cell Line (PMID 34296331)
- the compound analog inhibits the reaction [Tetradecanoylphorbol Acetate results in increased cell population proliferation], in Epidermis (PMID 26513295)
- the compound inhibits the reaction [Tetradecanoylphorbol Acetate results in increased cell population proliferation], in Epidermis (PMID 26513295)
- the compound analog inhibits the reaction [Tetradecanoylphorbol Acetate results in increased leukocyte migration involved in inflammatory response], in Dermis, T-Lymphocytes (PMID 26513295)
- the compound inhibits the reaction [Tetradecanoylphorbol Acetate results in increased leukocyte migration involved in inflammatory response], in Dermis, T-Lymphocytes (PMID 26513295)
- the compound inhibits the reaction [Doxorubicin results in increased negative regulation of ATP biosynthetic process], in Heart Ventricles, Myocytes, Cardiac (PMID 34296331)
- the compound results in increased negative regulation of cell population proliferation, in Epidermal Cells, Cell Line (PMID 32135139)
- the compound inhibits the reaction [Doxorubicin results in increased negative regulation of heart rate], in Heart (PMID 34296331)
- the compound inhibits the reaction [Doxorubicin results in increased negative regulation of mitochondrion organization], in Heart Ventricles (PMID 34296331)
- the compound inhibits the reaction [Doxorubicin results in increased negative regulation of protein localization to nucleus], in Heart Ventricles (PMID 34296331)
- the compound inhibits the reaction [[Doxorubicin results in increased negative regulation of protein localization to nucleus] which affects the localization of TFEB protein], in Heart Ventricles (PMID 34296331)
- the compound inhibits the reaction [Doxorubicin results in increased negative regulation of protein serine/threonine kinase activity], in Heart Ventricles (PMID 34296331)
- the compound inhibits the reaction [Doxorubicin results in increased positive regulation of apoptotic DNA fragmentation], in Heart Ventricles (PMID 34296331)
- the compound inhibits the reaction [Doxorubicin results in decreased protein lipidation involved in autophagosome assembly], in Heart Ventricles (PMID 34296331)

Compound: corosolic acid (MeSH C113861)
